Target: MBD3L2
Organism: Homo sapiens
Identifier: Q8NHZ7
Protein name: Methyl-CpG-binding domain protein 3-like 2

Regulation collected from pathway and interaction resources:
Binding partners, no direction known: HDAC1 [HINT, InnateDB; PMID 15701600, 33961781]; HDAC2 [HINT, InnateDB; PMID 15701600, 33961781]; MBD2 [InnateDB, Lit-BM-17; PMID 15701600]; MBD3 [HINT, InnateDB, Lit-BM-17; PMID 15701600, 33961781]; MTA1 [HINT, InnateDB; PMID 15701600, 33961781]; RBBP4 [HINT, InnateDB; PMID 15701600, 33961781]; RBBP7 [HINT, InnateDB; PMID 15701600, 33961781]

Intercellular roles and location: intracellular